KCND1: pathway-derived functional interactions
Reactome functional interaction network. Organism: Homo sapiens.

- KCND1 is functionally linked, without direction, to [same complex] KCNAB1, KCNAB2, KCNAB3, KCNIP1, KCNIP2, KCNIP3, KCNIP4.